MNXR201909: reaction in the MetaNetX namespace

Reaction: beta-alanine + dopamine = beta-alanyl-dopamine + H2O
Mass and charge balanced.
Compounds:
- beta-alanine (MNXM144; chebi:57966), C3H7NO2, charge 0, SMILES [NH3+]CCC(=O)[O-]
- dopamine (MNXM205; chebi:59905), C8H12NO2, charge 1, SMILES [NH3+]CCC1=CC=C(O)C(O)=C1
- beta-alanyl-dopamine (MNXM483646; chebi:192799), C11H17N2O3, charge 1, SMILES [NH3+]CCC(=O)NCCC1=CC=C(O)C(O)=C1
- H2O (WATER; mnx:WATER), H2O, charge 0, SMILES [H]O[H]

The same reaction in each source database:
- Rhea 73467: beta-alanyl-dopamine + H2O = dopamine + beta-alanine
